Targeting DNA Damage Response and Repair to Enhance Therapeutic Index in Cisplatin-Based Cancer Treatment
Targeting DNA Damage Response and Repair to Enhance Therapeutic Index in Cisplatin-Based Cancer Treatment. Robert Csaba Kiss, et al. Int J Mol Sci. 2021 Aug;22(15):8199. PMC8347825, F2

DNA repair pathways and cisplatin resistance. The dark blue border represents the cell membrane, with the light blue interior being the cytosol and the white oval being the nucleus. The grey rectangles represent the mechanisms of DNA damage repair (DDR). The DDR pathways act on damaged DNA to repair the molecule and restore genome integrity. DNA with an intrastrand crosslink is represented in the nucleus by the DNA molecule with a red bar linking two adjacent bases. The repaired DNA lacks the red bar representing the intrastrand crosslink. Each orange oval represents a protein involved in DDR that has been implicated in cisplatin resistance. Arrows point from groups of these DDR proteins to their associated DDR pathway. Enhanced DDR activity in cancer allows for restoration of cisplatin-induced DNA damage and resistance to treatment.

Candidate Homo sapiens genes, from OCR of the figure and alias matching: XPC, ERCC1, BRCA1, XRCC1, PMS2, MSH2, MLH1
Candidate Mus musculus genes, from OCR of the figure and alias matching: Xpc, Ercc1, Brca1, Xrcc1, Pms2, Msh2, Mlh1
